EC 1.5.1.7: saccharopine dehydrogenase (NAD+, L-lysine-forming) (BRENDA) (part 2 of 2)
Reaction: N6-(L-1,3-dicarboxypropyl)-L-lysine + NAD+ + H2O = L-lysine + 2-oxoglutarate + NADH + H+

Protein in Phycomyces blakesleeanus: studied in [Hanke 1979]
Natural substrates and products in Phycomyces blakesleeanus: N6-(L-1,3-dicarboxypropyl)-L-lysine + NAD+ + H2O -> L-lysine + 2-oxoglutarate + NADH (last step of alpha-aminoadipate pathway for lysine biosynthesis) [Hanke 1979]
Substrates and products in Phycomyces blakesleeanus: N6-(L-1,3-dicarboxypropyl)-L-lysine + NAD+ + H2O <=> L-lysine + 2-oxoglutarate + NADH [Hanke 1979]
Cofactors in Phycomyces blakesleeanus: NAD+ [Hanke 1979]
KM in Phycomyces blakesleeanus: 0.12 mM for NADH [Hanke 1979]; 0.23 mM for NADH (2-oxoglutarate) [Hanke 1979]; 1.34 mM for L-lysine [Hanke 1979]
Specific activity in Phycomyces blakesleeanus: 0.09 µmol/min/mg (crude extract) [Hanke 1979]
pH optimum in Phycomyces blakesleeanus: 6.8 (L-lysine + 2-oxoglutarate + NADH) [Hanke 1979]
pH range in Phycomyces blakesleeanus: 5.6-7.8 (half-maximal activities at pH 5.6 and 7.8) [Hanke 1979]
Temperature optimum in Phycomyces blakesleeanus: 40 °C (increase of activity from 20°C to 40°C) [Hanke 1979]
Temperature range in Phycomyces blakesleeanus: 20-40 °C (increase of activity from 20°C to 40°C) [Hanke 1979]
Purification in Phycomyces blakesleeanus: partial [Hanke 1979]

Protein in Penicillium chrysogenum: studied in [Naranjo 2001]
Substrates and products in Penicillium chrysogenum: N6-(L-1,3-dicarboxypropyl)-L-lysine + NAD+ + H2O -> L-lysine + 2-oxoglutarate + NADH [Naranjo 2001]
Cofactors in Penicillium chrysogenum: NAD+ [Naranjo 2001]
Specific activity in Penicillium chrysogenum: 0.381 µmol/min/mg (crude extract, strain Wis 54-1255) [Naranjo 2001]; 0.402 µmol/min/mg (crude extract, strain HS1) [Naranjo 2001]; 0.45 µmol/min/mg (crude extract, mutant strain 7.2) [Naranjo 2001]; 0.571 µmol/min/mg (crude extract, mutant strain 10.25) [Naranjo 2001]

Protein in Schizosaccharomyces pombe: fission yeast [Ye 1988]
Natural substrates and products in Schizosaccharomyces pombe: N6-(L-1,3-dicarboxypropyl)-L-lysine + NAD+ + H2O -> L-lysine + 2-oxoglutarate + NADH (last step of alpha-aminoadipate pathway for lysine biosynthesis) [Ye 1988]

Protein in Flammulina velutipes Dan3: A0A4Y5PV56 [Liu 2019]
Natural substrates and products in Flammulina velutipes Dan3: N6-(L-1,3-dicarboxypropyl)-L-lysine + NAD+ + H2O <=> L-lysine + 2-oxoglutarate + NADH + H+ [Liu 2019]

Protein in Saccharomyces cerevisiae ATCC 204508: LYS1 (P38998) [Al-Saryi 2017]
Natural substrates and products in Saccharomyces cerevisiae ATCC 204508: N6-(L-1,3-dicarboxypropyl)-L-lysine + NAD+ + H2O <=> L-lysine + 2-oxoglutarate + NADH + H+ [Al-Saryi 2017]

References:
[Ye 1988] Ye, Z.H.; Bhattacharjee, J.K. Lysine biosynthesis pathway and biochemical blocks of lysine auxotrophs of Schizosaccharomyces pombe (1988), J. Bacteriol., 170, 5968-5970.
[Naranjo 2001] Naranjo, L.; Martin de Valmaseda, E.; Banuelos, O.; Lopez, P.; Riano, J.; Casqueiro, J.; Martin, J.F. Conversion of pipecolic acid into lysine in Penicillium chrysogenum requires pipecolate oxidase and saccharopine reductase: characterization of the lys7 gene encoding saccharopine reductase (2001), J. Bacteriol., 183, 7165-7172.
[Hanke 1979] Hanke, R.; Hilgenberg, W. Charakterisierung der Saccharopin-Dehydrogenase aus Phycomyces blakesleeanus (1979), Z. Pflanzenphysiol., 92, 23-31.
[Liu 2019] Liu, J.; Li, Q.; Jiang, P.; Xu, Z.; Zhang, D.; Zhang, L.; Zhang, M.; Yu, H.; Song, C.; Tan, Q.; Shang, X.; Wang, R. Overexpression of the saccharopine dehydrogenase gene improves lysine biosynthesis in Flammulina velutipes (2019), J. Basic Microbiol., 59, 890-900 .
[Al-Saryi 2017] Al-Saryi, N.; Al-Hejjaj, M.; Van Roermund, C.; Hulmes, G.; Ekal, L.; Payton, C.; Wanders, R.; Hettema, E. Two NAD-linked redox shuttles maintain the peroxisomal redox balance in Saccharomyces cerevisiae (2017), Sci. Rep., 7, 11868 .